A KEGG ortholog group

[Reactions catalysed]
  cis-4-Hydroxycyclohexane-1-carboxylate + NAD+ <=> 4-Oxocyclohexanecarboxylate + NADH + H+ (R13283)

[Pathways]
  Benzoate degradation (map00362)
  Microbial metabolism in diverse environments (map01120)

[Functional classification]
  Enzymes > 1. Oxidoreductases > 1.1  Acting on the CH-OH group of donors > 1.1.1  With NAD+ or NADP+ as acceptor > 1.1.1.438  this ortholog

Name of this ortholog: cis-4-hydroxycyclohexanecarboxylate dehydrogenase
KEGG ortholog K27499
Symbol: chcB2
EC: 1.1.1.438

[Cross-references]
  COG: COG1028

[References]
  Yamamoto T et al. Identification and characterization of a chc gene cluster responsible for the aromatization pathway of cyclohexanecarboxylate degradation in Sinomonas cyclohexanicum ATCC 51369. J Biosci Bioeng 132:621-629 (2021) doi:10.1016/j.jbiosc.2021.08.013
